Complex: PAR-3-PKCz-Tiam2 complex
Species: Rattus norvegicus
Database: CORUM
Functions: anisotropic cell growth; neurogenesis; generation of neurons; axis specification; neuron differentiation
Cell line: brain
Purification: coimmunoprecipitation
Reference: PMID 15723051

Subunits (3):
- Prkcz (protein kinase C, zeta): Protein kinase C zeta type
- Pard3 (par-3 family cell polarity regulator): Partitioning defective 3 homolog
- Tiam2 (TIAM Rac1 associated GEF 2): T-cell lymphoma invasion and metastasis 2
